L-leucine biosynthesis in Deinococcus geothermalis (strain DSM 11300 / CIP 105573 / AG-3a)

Class: Amino-acid biosynthesis

Sub-pathway: L-leucine from 3-methyl-2-oxobutanoate
Step 3 of 4: 3-isopropylmalate dehydrogenase, gene leuB (Dgeo_1033), UniProt Q1IZK2, EC 1.1.1.85
  (2R,3S)-3-isopropylmalate + NAD(+) = 4-methyl-2-oxopentanoate + CO2 + NADH [RHEA:32271]
  Cofactors: Mg(2+), Mn(2+)
  Location: Cytoplasm
  Function: Catalyzes the oxidation of 3-carboxy-2-hydroxy-4-methylpentanoate (3-isopropylmalate) to 3-carboxy-4-methyl-2-oxopentanoate. The product decarboxylates to 4-methyl-2 oxopentanoate.
  Evidence for the pathway: by sequence model
